MNXR203675: reaction in the MetaNetX namespace

Reaction: adenosine 3',5'-bisphosphate + an N(4)-{alpha-Neu5Ac-(2->6)-beta-D-Gal-(1->4)-beta-D-GlcNAc-(1->2)-alpha-D-Man-(1->3)-[alpha-Neu5Ac-(2->3)-6-O-sulfo-beta-D-Gal-(1->4)-6-O-sulfo-beta-D-GlcNAc-(1->3)-beta-D-Gal-(1->4)-beta-D-GlcNAc-(1->3)-beta-D-Gal-(1->4)-beta-D-GlcNAc-(1->2)-alpha-D-Man-(1->6)]-beta-D-Man-(1->4)-beta-D-GlcNAc-(1->4)-beta-D-GlcNAc}-L-asparaginyl-[protein] = 3'-phosphoadenylyl sulfate + an N(4)-{alpha-Neu5Ac-(2->6)-beta-D-Gal-(1->4)-beta-D-GlcNAc-(1->2)-alpha-D-Man-(1->3)-[alpha-Neu5Ac-(2->3)-beta-D-Gal-(1->4)-6-O-sulfo-beta-D-GlcNAc-(1->3)-beta-D-Gal-(1->4)-beta-D-GlcNAc-(1->3)-beta-D-Gal-(1->4)-beta-D-GlcNAc-(1->2)-alpha-D-Man-(1->6)]-beta-D-Man-(1->4)-beta-D-GlcNAc-(1->4)-beta-D-GlcNAc}-L-asparaginyl-[protein]
Not balanced or not checked.
Compounds:
- adenosine 3',5'-bisphosphate (MNXM1103458; chebi:58343), C10H11N5O10P2, charge -4, SMILES NC1=NC=NC2=C1N=CN2[C@@H]1O[C@H](COP(=O)([O-])[O-])[C@@H](OP(=O)([O-])[O-])[C@H]1O
- an N(4)-{alpha-Neu5Ac-(2->6)-beta-D-Gal-(1->4)-beta-D-GlcNAc-(1->2)-alpha-D-Man-(1->3)-[alpha-Neu5Ac-(2->3)-6-O-sulfo-beta-D-Gal-(1->4)-6-O-sulfo-beta-D-GlcNAc-(1->3)-beta-D-Gal-(1->4)-beta-D-GlcNAc-(1->3)-beta-D-Gal-(1->4)-beta-D-GlcNAc-(1->2)-alpha-D-Man-(1->6)]-beta-D-Man-(1->4)-beta-D-GlcNAc-(1->4)-beta-D-GlcNAc}-L-asparaginyl-[protein] (MNXM1563522; rheaG:20035)
- 3'-phosphoadenylyl sulfate (MNXM1104555; chebi:58339), C10H11N5O13P2S, charge -4, SMILES NC1=NC=NC2=C1N=CN2[C@@H]1O[C@H](COP(=O)([O-])OS(=O)(=O)[O-])[C@@H](OP(=O)([O-])[O-])[C@H]1O
- an N(4)-{alpha-Neu5Ac-(2->6)-beta-D-Gal-(1->4)-beta-D-GlcNAc-(1->2)-alpha-D-Man-(1->3)-[alpha-Neu5Ac-(2->3)-beta-D-Gal-(1->4)-6-O-sulfo-beta-D-GlcNAc-(1->3)-beta-D-Gal-(1->4)-beta-D-GlcNAc-(1->3)-beta-D-Gal-(1->4)-beta-D-GlcNAc-(1->2)-alpha-D-Man-(1->6)]-beta-D-Man-(1->4)-beta-D-GlcNAc-(1->4)-beta-D-GlcNAc}-L-asparaginyl-[protein] (MNXM1563523; rheaG:20036)

The same reaction in each source database:
- Rhea 82991: an N(4)-{alpha-Neu5Ac-(2->6)-beta-D-Gal-(1->4)-beta-D-GlcNAc-(1->2)-alpha-D-Man-(1->3)-[alpha-Neu5Ac-(2->3)-beta-D-Gal-(1->4)-6-O-sulfo-beta-D-GlcNAc-(1->3)-beta-D-Gal-(1->4)-beta-D-GlcNAc-(1->3)-beta-D-Gal-(1->4)-beta-D-GlcNAc-(1->2)-alpha-D-Man-(1->6)]-beta-D-Man-(1->4)-beta-D-GlcNAc-(1->4)-beta-D-GlcNAc}-L-asparaginyl-[protein] + 3'-phosphoadenylyl sulfate = an N(4)-{alpha-Neu5Ac-(2->6)-beta-D-Gal-(1->4)-beta-D-GlcNAc-(1->2)-alpha-D-Man-(1->3)-[alpha-Neu5Ac-(2->3)-6-O-sulfo-beta-D-Gal-(1->4)-6-O-sulfo-beta-D-GlcNAc-(1->3)-beta-D-Gal-(1->4)-beta-D-GlcNAc-(1->3)-beta-D-Gal-(1->4)-beta-D-GlcNAc-(1->2)-alpha-D-Man-(1->6)]-beta-D-Man-(1->4)-beta-D-GlcNAc-(1->4)-beta-D-GlcNAc}-L-asparaginyl-[protein] + adenosine 3',5'-bisphosphate + H(+)
